# DAP12 signaling homodimer

Organism: Homo sapiens
Source: CORUM
Purification: coimmunoprecipitation
Reference: PMID 15845448

Subunits (1):
- TYROBP (transmembrane immune signaling adaptor TYROBP): TYRO protein tyrosine kinase-binding protein; 2 copies

Functions: cell surface receptor protein tyrosine kinase signaling pathway
